Ero1a (MGI:MGI:1354385)
GO-CAM causal activity model. Organism: Mus musculus.

Annotated activities:
- Ero1a acts causally upstream of or within protein folding [direct assay: PMID 15601821]
- Ero1a acts causally upstream of or within brown fat cell differentiation (results in acquisition of features of adipocyte) [direct assay: PMID 18492766]
- Ero1a acts causally upstream of or within cell redox homeostasis [genetic interaction: PMID 23589496]
- Ero1a acts causally upstream of or within peptidyl-proline hydroxylation to 4-hydroxy-L-proline [genetic interaction: PMID 22981861]
- Ero1a acts causally upstream of or within response to oxidative stress [direct assay: PMID 25452428]
- Ero1a acts causally upstream of or within endoplasmic reticulum unfolded protein response [direct assay: PMID 15601821]
- Ero1a acts causally upstream of or within extracellular matrix organization [genetic interaction: PMID 22981861]
- Ero1a acts causally upstream of or within protein maturation [genetic interaction: PMID 22981861]
- Ero1a has oxidoreductase activity [direct assay: PMID 15601821]
- Ero1a has protein-disulfide reductase activity [direct assay: PMID 20308425]
Other statements:
- Ero1a (located in endoplasmic reticulum membrane) [sequence orthology: PMID 10671517]